FAD-dependent oxidoreductase domain-containing protein 1 (gene FOXRED1, UniProt Q96CU9, HMDBP08271, locus 11q24.2)

Organism: Homo sapiens
EC: 1.-.-.-
Location: Membrane; Single-pass membrane protein (Potential)
General function: Involved in oxidoreductase activity
Domains: DAO (PF01266)

Associated metabolites
FAD

Gene Ontology
Function: oxidoreductase activity; catalytic activity

References
PMID 14702039, PMID 15489334, PMID 19608861, PMID 11230166, PMID 10497265